Pathway figure: Roles of signaling pathways in GERD
Paper: Multidimensional mechanisms and therapies underlying gastroesophageal reflux disease: focus on immunity, signaling pathways, and the microbiota-gut-brain axis. Jiajing Zheng, et al. Front Immunol. 2025;16(NA). PMC12313489, F1
Possible Homo sapiens genes, matched automatically to the figure's text: TGFA, MMP9, MUC5AC, MMP3, TNF, CCL18, FAS

Caption: The roles of signaling pathways in GERD. (A) Esophageal epithelial cells are stimulated by gastroesophageal reflux, activate the NF-κB pathway, and upregulate the expression of MMP-3, MMP-9, IL-1β, IL-6, and IL-8, forming a positive-feedback loop. NF-κB also leads to the downregulation and mislocalization of claudin-1 and claudin-4, which increase esophageal epithelial permeability and exacerbate inflammation. In addition, NF-κB upregulates the expression of COX-2 and iNOS. iNOS overproduction yields NO, which reacts with O2 - to generate ONOO-, leading to DNA damage and participating in inflammation-related carcinogenesis. (B) The acidic environment activates the MAPK pathway (ERK, JNK, p38 MAPK) in EAC cells. TNF-α, IL-6, and IL-1β are released when p38 MAPK is activated, aggravating inflammation in the esophageal mucosa, and the expression of iNOS is simultaneously upregulated, which induces the production of NO and 3-nitrotyrosine, increasing oxidative stress and damaging the esophageal mucosa. cAMP activates MAPK and its downstream transcription factor Elk-1 through B-Raf- and Rap1-dependent pathways, and synergistically promotes BE cell proliferation and chemotaxis with MAPK. HSP27 regulates Ask1 activity and Fas receptor function, affects apoptosis, and may promote abnormal cell proliferation and malignant transformation. (C) Acid reflux activates the PI3K/Akt pathway, inhibits GSK-3β, regulates HSF1 activity, and promotes HSP70 expression. Bile acids activate the PI3K/Akt pathway by regulating EGFR expression in exosomes, inducing macrophage M2 polarization, releasing CCL18 to bind to PITPNM3, and promoting EAC cell proliferation. In addition, bile acids regulate MUC5AC expression through the PI3K/Akt/AP-1 pathway, and MUC5AC is significantly expressed in BE and EAC
